nonylphenol
Chrysemys picta, Comparative Toxicogenomics Database, MeSH C025256

Interactions in context:
- nonylphenol inhibits the reaction [[6-fluorotestosterone co-treated with Norgestrel] binds to and results in increased activity of AR protein] (PMID 33049310)
- nonylphenol binds to and results in increased activity of ESR1 protein (PMID 33049310)
